MNXR135755: cardiolipin synthase (periplasmic, n-C18:1)

Reaction: 2 Phosphatidylglycerol dioctadec-11-enoyl = cardiolipin tetraoctadec-11-enoyl + glycerol
Not balanced or not checked.
Compounds:
- Phosphatidylglycerol dioctadec-11-enoyl (MNXM162552; seedM:cpd15541)
- cardiolipin tetraoctadec-11-enoyl (MNXM164665; seedM:cpd15431)
- glycerol (MNXM89612; chebi:17754), C3H8O3, charge 0, SMILES OCC(O)CO

The same reaction in each source database:
- ModelSEED rxn08232 (cardiolipin synthase (periplasmic, n-C18:1); CLPNS181pp; cardiolipin synthase (n-C18:1)): 2 Phosphatidylglycerol dioctadec-11-enoyl = Glycerol + cardiolipin tetraoctadec-11-enoyl
